Curated chemical-gene interactions, Comparative Toxicogenomics Database
Organism: Homo sapiens

The compound results in increased expression of mRNA:
- ACLY, AQP1, AQP3, CD44, CDH1, COL1A1, MT-CO1, FGF1, GRN, HAS1, HSPB1, KRT5, MC1R, NOS3, PGR, PLOD3, RARA, TPT1, TXN (PMID 20706672)
- GCLC, GCLM, HMOX1, NQO1 (PMID 29136249)
- NR1H4 (PMID 36542898)

The compound results in decreased activity of protein:
- UGT1A1, UGT1A10, UGT1A3, UGT1A6, UGT1A7, UGT1A8, UGT1A9, UGT2B15, UGT2B17, UGT2B4, UGT2B7 (PMID 35868516)
- F10, F2 (PMID 27704645)
- MAOA, MAOB (PMID 27270453)
- HLCS (PMID 26303405)

The compound results in decreased expression of mRNA:
- AR, CYGB, DSG3, EGF, FBN1, FBN2, IL1A, PGR, PPARG, RAD23A, RXRA, SOD3, SRD5A2, TYRP1 (PMID 20706672)

The compound affects the localization of protein:
- NFE2L2 (PMID 29136249)

The compound results in increased activity of protein:
- NR1H4 (PMID 36542898)

Interactions in context:
- the compound affects the reaction [2,2'-azobis(2-amidinopropane) results in increased degradation of ALB protein] (PMID 11322927)
- the compound promotes the reaction [Acetaminophen results in increased expression of GCLC mRNA] (PMID 29136249)
- the compound inhibits the reaction [Acetaminophen results in decreased expression of HMOX1 mRNA] (PMID 29136249)
- the compound inhibits the reaction [Acetaminophen results in decreased expression of HMOX1 protein] (PMID 29136249)
- the compound promotes the reaction [Acetaminophen results in increased phosphorylation of MAPK1 protein] (PMID 29136249)
- the compound promotes the reaction [Acetaminophen results in increased phosphorylation of MAPK3 protein] (PMID 29136249)
- 2-(2-amino-3-methoxyphenyl)-4H-1-benzopyran-4-one inhibits the reaction [[the compound co-treated with Acetaminophen] results in increased phosphorylation of and affects the localization of and results in increased activity of NFE2L2 protein] (PMID 29136249)
- [the compound co-treated with Acetaminophen] results in increased activity of and affects the localization of NFE2L2 protein (PMID 29136249)
- [the compound co-treated with Acetaminophen] results in increased phosphorylation of and affects the localization of and results in increased activity of NFE2L2 protein (PMID 29136249)
- NFE2L2 results in increased susceptibility to the compound (PMID 29136249)
- U 0126 inhibits the reaction [[the compound co-treated with Acetaminophen] results in increased phosphorylation of and affects the localization of and results in increased activity of NFE2L2 protein] (PMID 29136249)
- the compound inhibits the reaction [Acetaminophen results in decreased expression of NQO1 mRNA] (PMID 29136249)
- the compound inhibits the reaction [Acetaminophen results in decreased expression of NQO1 protein] (PMID 29136249)
- [the compound co-treated with Acetaminophen] results in decreased expression of PPP2R1A protein (PMID 29136249)
- [the compound co-treated with Acetaminophen] results in decreased expression of PPP5C protein (PMID 29136249)
- the compound inhibits the reaction [Acetaminophen results in decreased expression of SQSTM1 protein] (PMID 29136249)
- TYR protein results in increased oxidation of the compound (PMID 20685355)
- [TYR protein results in increased oxidation of the compound] which results in decreased abundance of Glutathione (PMID 20685355)
- UGT1A10 protein results in increased glucuronidation of the compound (PMID 15117964)
- UGT1A3 protein results in increased glucuronidation of the compound (PMID 15117964)
- UGT1A7 protein results in increased glucuronidation of the compound (PMID 15117964)
- UGT1A8 protein results in increased glucuronidation of the compound (PMID 15117964)

Effects on cell and tissue processes:
- the compound inhibits the reaction [[Arachidonic Acid co-treated with Iron] results in increased cell death], in Hep G2 Cells (PMID 27916511)
- the compound inhibits the reaction [astin B results in decreased cell population proliferation], in Liver, Cell Line (PMID 25219577)
- the compound inhibits the reaction [tert-Butylhydroperoxide results in decreased cellular metabolic process], in Endothelial Cells, Cell Line, Transformed (PMID 38272317)
- the compound results in decreased coagulation (PMID 27704645)
- the compound inhibits the reaction [[Arachidonic Acid co-treated with Iron] results in increased glutathione metabolic process], in Hep G2 Cells (PMID 30626086)
- the compound inhibits the reaction [[[Arachidonic Acid co-treated with Iron] results in increased glutathione metabolic process] which results in decreased abundance of Glutathione], in Hep G2 Cells (PMID 30626086)
- [the compound co-treated with Estradiol] results in increased negative regulation of cell population proliferation, in MCF-7 Cells (PMID 29899696)
- the compound inhibits the reaction [[Arachidonic Acid co-treated with Iron] results in increased negative regulation of cell population proliferation], in Hep G2 Cells (PMID 30626086)
- the compound results in increased negative regulation of cell population proliferation, in MCF-7 Cells (PMID 29899696)
- 2-(2-amino-3-methoxyphenyl)-4H-1-benzopyran-4-one inhibits the reaction [the compound inhibits the reaction [Acetaminophen results in increased positive regulation of cell death]], in Liver, Hepatocytes, Cell Line (PMID 29136249)
- the compound inhibits the reaction [Acetaminophen results in increased positive regulation of cell death], in Liver, Hepatocytes, Cell Line (PMID 29136249)
- the compound inhibits the reaction [N-acetyl-4-benzoquinoneimine results in increased positive regulation of cell death], in Liver, Hepatocytes, Cell Line (PMID 29136249)
- diminutol inhibits the reaction [the compound inhibits the reaction [Acetaminophen results in increased positive regulation of cell death]], in Liver, Hepatocytes, Cell Line (PMID 29136249)
- U 0126 inhibits the reaction [the compound inhibits the reaction [Acetaminophen results in increased positive regulation of cell death]], in Liver, Hepatocytes, Cell Line (PMID 29136249)
- zinc protoporphyrin inhibits the reaction [the compound inhibits the reaction [Acetaminophen results in increased positive regulation of cell death]], in Liver, Hepatocytes, Cell Line (PMID 29136249)
- the compound inhibits the reaction [Acetaminophen results in increased positive regulation of reactive oxygen species biosynthetic process], in Liver, Hepatocytes, Cell Line (PMID 29136249)
- the compound inhibits the reaction [[Arachidonic Acid co-treated with Iron] results in increased positive regulation of reactive oxygen species biosynthetic process], in Hep G2 Cells (PMID 30626086)
- the compound inhibits the reaction [[Arachidonic Acid co-treated with Iron] affects regulation of mitochondrial membrane potential], in Hep G2 Cells (PMID 27916511)

Compound: Chlorogenic Acid (MeSH D002726)
